Bisphenol degradation (pae00363)

Organism: Pseudomonas aeruginosa PAO1
Source: PAMDB

Metabolites
4-Hydroxybenzoic acid; Hydroquinone